Type: chemical
Organism: Homo sapiens

Targets:
- [this chemical] down-regulates JAK2 by chemical inhibition. Other
- [this chemical] down-regulates the activity of JAK2 by chemical inhibition. PMID 22037378

Regulator: N-tert-butyl-3-[[5-methyl-2-[4-[2-(1-pyrrolidinyl)ethoxy]anilino]-4-pyrimidinyl]amino]benzenesulfonamide
Identifier: CHEBI:91408